Lgr5 (MGI:MGI:1341817)
GO-CAM causal activity model. Organism: Mus musculus.

Annotated activities:
- Lgr5 acts causally upstream of or within oocyte differentiation [mutant phenotype: PMID 25158167]
- Lgr5 acts causally upstream of or within epithelial cell proliferation involved in renal tubule morphogenesis (occurs in metanephros) [genetic interaction: PMID 24680895]
- Lgr5 acts causally upstream of or within hair follicle development [genetic interaction: PMID 24680895]
- Lgr5 acts causally upstream of or within regulation of cell population proliferation [genetic interaction: PMID 25535395]
- Lgr5 acts causally upstream of or within inner ear development [direct assay: PMID 21795542]